L-Glutamine
KEGG compound C00064
Also called: L-2-Aminoglutaramic acid

[Properties]
* Formula: C5H10N2O3
* Exact mass: 146.0691
* Mol weight: 146.14

[Reactions]
* 2 L-Glutamate + 2 Oxidized ferredoxin <=> L-Glutamine + 2-Oxoglutarate + 2 Reduced ferredoxin + 2 H+ (R00021, EC 1.4.7.1)
* 2 L-Glutamate + NAD+ <=> L-Glutamine + 2-Oxoglutarate + NADH + H+ (R00093, EC 1.4.1.14)
* 2 L-Glutamate + NADP+ <=> L-Glutamine + 2-Oxoglutarate + NADPH + H+ (R00114, EC 1.4.1.13)
* ATP + L-Glutamate + Ammonia <=> ADP + Orthophosphate + L-Glutamine (R00253, EC 6.3.1.2)
* L-Glutamine + H2O <=> L-Glutamate + Ammonia (R00256, EC 1.4.1.13, 1.4.1.14)
* ATP + Deamino-NAD+ + L-Glutamine + H2O <=> AMP + Diphosphate + NAD+ + L-Glutamate (R00257, EC 6.3.5.1)
* ATP + UTP + L-Glutamine + H2O <=> ADP + Orthophosphate + CTP + L-Glutamate (R00573, EC 6.3.4.2)
* 2 ATP + L-Glutamine + HCO3- + H2O <=> 2 ADP + Orthophosphate + L-Glutamate + Carbamoyl phosphate (R00575, EC 6.3.5.5)
* L-Glutamine + Pyruvate <=> 2-Oxoglutaramate + L-Alanine (R00576, EC 2.6.1.15)
* Acyl-CoA + L-Glutamine <=> CoA + N-Acyl-L-glutamine (R00577, EC 2.3.1.68)
* ATP + L-Aspartate + L-Glutamine + H2O <=> AMP + Diphosphate + L-Asparagine + L-Glutamate (R00578, EC 6.3.5.4)
* L-Glutamine <=> D-Glutamine (R00579, EC 5.1.1.10)
* L-Glutamine + D-Fructose 6-phosphate <=> L-Glutamate + D-Glucosamine 6-phosphate (R00768, EC 2.6.1.16)
* Chorismate + L-Glutamine <=> Anthranilate + Pyruvate + L-Glutamate (R00986, EC 4.1.3.27)
* 5-Phosphoribosylamine + Diphosphate + L-Glutamate <=> L-Glutamine + 5-Phospho-alpha-D-ribose 1-diphosphate + H2O (R01072, EC 2.4.2.14)
* D-Alanine + L-Glutamine <=> Ammonia + gamma-L-Glutamyl-D-alanine (R01149, EC 2.3.2.14)
* ATP + Xanthosine 5'-phosphate + L-Glutamine + H2O <=> AMP + Diphosphate + GMP + L-Glutamate (R01231, EC 6.3.5.2)
* L-Glutamine + Phenylpyruvate <=> 2-Oxoglutaramate + L-Phenylalanine (R01375, EC 2.6.1.64)
* Chorismate + L-Glutamine <=> 4-Amino-4-deoxychorismate + L-Glutamate (R01716, EC 2.6.1.85)
* Phenylacetyl-CoA + L-Glutamine <=> CoA + Phenylacetylglutamine (R02576, EC 2.3.1.14)
* L-Glutamine + 2,4,6/3,5-Pentahydroxycyclohexanone <=> 2-Oxoglutaramate + 1-Amino-1-deoxy-scyllo-inositol (R02781, EC 2.6.1.50)
* D-Proline + L-Glutamine <=> Linatine (R02895)
* ATP + L-Glutamine + tRNA(Gln) <=> AMP + Diphosphate + Glutaminyl-tRNA (R03652, EC 6.1.1.18)
* Glutaminyl-tRNA + L-Glutamate + Orthophosphate + ADP <=> L-Glutamyl-tRNA(Gln) + L-Glutamine + ATP + H2O (R03905, EC 6.3.5.7)
* L-Glutamine + D-Glutamyl-peptide <=> Ammonia + 5-L-Glutamyl-D-glutamyl-peptide (R04011, EC 2.3.2.1)
* L-Asparaginyl-tRNA(Asn) + L-Glutamate + Orthophosphate + ADP <=> L-Aspartyl-tRNA(Asn) + L-Glutamine + ATP + H2O (R04212, EC 6.3.5.6)
* ATP + 5'-Phosphoribosyl-N-formylglycinamide + L-Glutamine + H2O <=> ADP + Orthophosphate + 2-(Formamido)-N1-(5'-phosphoribosyl)acetamidine + L-Glutamate (R04463, EC 6.3.5.3)
* N-(5'-Phospho-D-1'-ribulosylformimino)-5-amino-1-(5''-phospho-D-ribosyl)-4-imidazolecarboxamide + L-Glutamine <=> D-erythro-1-(Imidazol-4-yl)glycerol 3-phosphate + 1-(5'-Phosphoribosyl)-5-amino-4-imidazolecarboxamide + L-Glutamate (R04558, EC 4.3.2.10)
* Hydrogenobyrinate + 2 L-Glutamine + 2 ATP + 2 H2O <=> Hydrogenobyrinate a,c diamide + 2 Orthophosphate + 2 L-Glutamate + 2 ADP (R05224, EC 6.3.5.9)
* Adenosyl cobyrinate a,c diamide + 4 L-Glutamine + 4 ATP + 4 H2O <=> Adenosyl cobyrinate hexaamide + 4 L-Glutamate + 4 Orthophosphate + 4 ADP (R05225, EC 6.3.5.10)
* Cobyrinate + 2 L-Glutamine + 2 ATP + 2 H2O <=> Cob(II)yrinate a,c diamide + 2 L-Glutamate + 2 ADP + 2 Orthophosphate (R05815, EC 6.3.5.11)
* D-Glyceraldehyde 3-phosphate + D-Ribulose 5-phosphate + L-Glutamine <=> Pyridoxal phosphate + L-Glutamate + Orthophosphate + 3 H2O (R07456, EC 4.3.3.6)
* 6-Thioxanthine 5'-monophosphate + ATP + L-Glutamine + H2O <=> 6-Thioguanosine monophosphate + AMP + Diphosphate + L-Glutamate (R08244, EC 6.3.5.2)
* Undecaprenyl-diphospho-N-acetylmuramoyl-(N-acetylglucosamine)-L-alanyl-gamma-D-glutamyl-L-lysyl-D-alanyl-D-alanine + L-Glutamine + ATP + H2O <=> Undecaprenyl-diphospho-N-acetylmuramoyl-(N-acetylglucosamine)-L-alanyl-D-isoglutaminyl-L-lysyl-D-alanyl-D-alanine + L-Glutamate + ADP + Orthophosphate (R08855, EC 6.3.5.-)
* 2-Deoxy-scyllo-inosose + L-Glutamine <=> 2-Deoxy-scyllo-inosamine + 2-Oxoglutaramate (R08890, EC 2.6.1.100)
* 3-Amino-2,3-dideoxy-scyllo-inosose + L-Glutamine <=> 2-Deoxystreptamine + 2-Oxoglutaramate (R08891, EC 2.6.1.101)
* 2-Amino-2-deoxyisochorismate + L-Glutamate <=> Chorismate + L-Glutamine (R08956, EC 2.6.1.86)
* ATP + Malonyl-CoA + L-Glutamine + H2O <=> AMP + Diphosphate + Malonamoyl-CoA + L-Glutamate (R09195, EC 6.3.5.-)
* Cobyrinate + L-Glutamine + ATP + H2O <=> Cobyrinate c-monamide + L-Glutamate + ADP + Orthophosphate (R09598, EC 6.3.5.11)
* Cobyrinate c-monamide + L-Glutamine + ATP + H2O <=> Cob(II)yrinate a,c diamide + L-Glutamate + ADP + Orthophosphate (R09599, EC 6.3.5.11)
* D-Ribose 5-phosphate + D-Glyceraldehyde 3-phosphate + L-Glutamine <=> Pyridoxal phosphate + L-Glutamate + 3 H2O + Orthophosphate (R10089, EC 4.3.3.6)
* ATP + Malonyl-[acyl-carrier protein] + L-Glutamine + H2O <=> AMP + Diphosphate + Malonamoyl-[acyl-carrier protein] + L-Glutamate (R11515, EC 6.3.5.-)
* Nickel-sirohydrochlorin + 2 ATP + 2 L-Glutamine + 2 H2O <=> Nickel-sirohydrochlorin a,c-diamide + 2 ADP + 2 L-Glutamate + 2 Orthophosphate (R11627, EC 6.3.5.12)
* ATP + L-Glutamine + H2O <=> AMP + Orthophosphate + N5-Phospho-L-glutamine (R11941, EC 2.7.3.13)
* N3-Fumaroyl-L-2,3-diaminopropanoate + L-Glutamine + ATP + H2O <=> 3-{[(2E)-4-Amino-4-oxobut-2-enoyl]amino}-L-alanine + L-Glutamate + AMP + Diphosphate (R12352, EC 6.3.5.-)
* N-Acyl-L-glutamine + H2O <=> L-Glutamine + Carboxylate (R12478, EC 3.5.1.133)
* L-Glutamine + 4-Methylthio-2-oxobutanoic acid <=> 2-Oxoglutaramate + L-Methionine (R12507, EC 2.6.1.117)
* UDP-N-acetyl-D-galactosaminuronic acid + ATP + L-Glutamine + H2O <=> UDP-2-acetamido-2-deoxy-alpha-D-galacturonamide + AMP + L-Glutamate + Diphosphate (R12590, EC 6.3.5.-)
* Chorismate + 2 L-Glutamine + H2O <=> 4-Amino-4-deoxychorismate + 2 L-Glutamate + Ammonia (R12939, EC 2.6.1.123)
* 2 ATP + 2 L-Glutamine + 2 FMN <=> 2 AMP + 2 Diphosphate + 2 3-Amino-1,5-dihydropyridine-2,6-dione + 2 Reduced FMN (R13353, EC 4.3.3.9)
* 2 ATP + 2 L-Glutamine + Oxygen + 2 FMN <=> 2 AMP + 2 Diphosphate + Indigoidine + 2 H2O + 2 Reduced FMN (R13355, EC 4.3.3.9)

[Pathways]
* Arginine biosynthesis (map00220)
* Purine metabolism (map00230)
* Pyrimidine metabolism (map00240)
* Alanine, aspartate and glutamate metabolism (map00250)
* D-Amino acid metabolism (map00470)
* Glyoxylate and dicarboxylate metabolism (map00630)
* Vitamin B6 metabolism (map00750)
* Nitrogen metabolism (map00910)
* Aminoacyl-tRNA biosynthesis (map00970)
* Biosynthesis of plant secondary metabolites (map01060)
* Metabolic pathways (map01100)
* Biosynthesis of secondary metabolites (map01110)
* Microbial metabolism in diverse environments (map01120)
* Biosynthesis of amino acids (map01230)
* Nucleotide metabolism (map01232)
* Biosynthesis of cofactors (map01240)
* ABC transporters (map02010)
* Two-component system (map02020)
* Cornified envelope formation (map04382)
* Glutamatergic synapse (map04724)
* GABAergic synapse (map04727)
* Proximal tubule bicarbonate reclamation (map04964)
* Protein digestion and absorption (map04974)
* Mineral absorption (map04978)
* Central carbon metabolism in cancer (map05230)

[Modules]
* De novo purine biosynthesis, PRPP + glutamine => IMP (M00048)
* De novo pyrimidine biosynthesis, glutamine (+ PRPP) => UMP (M00051)
* Pyridoxal phosphate biosynthesis, R5P + glyceraldehyde-3P + glutamine => pyridoxal-P (M00916)
* Ornithine-ammonia cycle (M00978)

[Networks]
* Neuroactive ligand signaling (nt06544)

[Classification]
* Compounds with biological roles > Peptides > Amino acids > Common amino acids

[Comment]
* Same as: D00015

[Cross-references]
* CAS: 56-85-9
* PubChem: 3364
* ChEBI: 18050
* KNApSAcK: C00001359
* PDB-CCD: GLN[PDBj]
* J-GLOBAL: J9.170G
